Pathway: pentose phosphate pathway
Organism: Synechococcus elongatus (strain ATCC 33912 / PCC 7942 / FACHB-805) (Anacystis nidulans R2)

Class: Carbohydrate degradation

Sub-pathway: D-ribulose 5-phosphate from D-glucose 6-phosphate (oxidative stage)
Step 1 of 3: Glucose-6-phosphate 1-dehydrogenase, gene zwf (Synpcc7942_2334), UniProt P29686, EC 1.1.1.49
  D-glucose 6-phosphate + NADP(+) = 6-phospho-D-glucono-1,5-lactone + NADPH + H(+) [RHEA:15841]
  Function: Catalyzes the oxidation of glucose 6-phosphate to 6-phosphogluconolactone.
  Evidence for the pathway: by sequence model
Step 3 of 3: 6-phosphogluconate dehydrogenase, decarboxylating, gene gnd (Synpcc7942_0039), UniProt P21577, EC 1.1.1.44
  6-phospho-D-gluconate + NADP(+) = D-ribulose 5-phosphate + CO2 + NADPH [RHEA:10116]
  Evidence for the pathway: by similarity
